URA8, CTP synthase URA8 (Saccharomyces cerevisiae S288c)

Lipid-related gene in the LIPID MAPS Proteome Database (LMP006863). Gene ID 853567. UniProt P38627.

Synonyms: -
EC Number: 6.3.4.2
Biophysicochemical Properties: Kinetic parameters: KM=74 uM for UTP {ECO:0000269 PubMed:7559626}; KM=22 uM for ATP {ECO:0000269 PubMed:7559626}; KM=0.14 mM for L-glutamine {ECO:0000269 PubMed:7559626}; pH dependence: Optimum pH is 7.5. {ECO:0000269 PubMed:7559626};
Biophysicochemical Properties: Kinetic parameters: KM=74 uM for UTP ; KM=22 uM for ATP ; KM=0.14 mM for L-glutamine ; pH dependence: Optimum pH is 7.5. ;
Catalytic Activity: ATP + UTP + L-glutamine = ADP + phosphate + CTP + L-glutamate.
Cofactor: Name=Mg(2+); Xref=ChEBI:CHEBI:18420;
Enzyme Regulation: Activated by GTP. Subject to allosteric product inhibition by CTP. Inhibited by p-chloromercuriphenylsulfonic acid, N-ethylmaleimide and cyclopentenylcytosine (CPEC)
Enzyme Regulation: Activated by GTP. Subject to allosteric product inhibition by CTP. Inhibited by p-chloromercuriphenylsulfonic acid, N-ethylmaleimide and cyclopentenylcytosine (CPEC). {ECO:0000269 PubMed:7559626, ECO:0000269 PubMed:9668079}.
Function: Catalyzes the ATP-dependent amination of UTP to CTP with either L-glutamine or ammonia as the source of nitrogen. Plays an important role in the regulation of phospholipid synthesis.
Pathway: Pyrimidine metabolism; CTP biosynthesis via de novo pathway; CTP from UDP: step 2/2.
Similarity: Belongs to the CTP synthase family
Similarity: Belongs to the CTP synthase family. {ECO:0000305}.
Similarity: Contains 1 glutamine amidotransferase type-1 domain
Similarity: Contains 1 glutamine amidotransferase type-1 domain. {ECO:0000255 PROSITE-ProRule:PRU00605}.
Subcellular Location: Cytoplasm .
Subcellular Location: Cytoplasm {ECO:0000269 PubMed:14562095}.
Subunit: Homodimer. Oligomerizes to a tetramer in the presence of its substrates UTP and ATP
Subunit: Homodimer. Oligomerizes to a tetramer in the presence of its substrates UTP and ATP. {ECO:0000269 PubMed:7559626}.
KEGG pathways: Metabolic pathways; Pyrimidine metabolism; Pyrimidine ribonucleotide biosynthesis, UMP => UDP/UTP,CDP/CTP
BioCyc pathways: de novo biosynthesis of pyrimidine ribonucleotides; superpathway of pyrimidine ribonucleotides de novo biosynthesis; and CTP de novo biosynthesis
Reactome pathways: Metabolism; Metabolism of nucleotides; Synthesis and interconversion of nucleotide di- and triphosphates
GO function: ATP binding (IEA); CTP synthase activity (IDA)
GO process: CTP biosynthetic process (IDA); 'de novo' CTP biosynthetic process (IEA); glutamine metabolic process (IEA); phospholipid biosynthetic process (TAS); pyrimidine nucleobase biosynthetic process (IMP)
GO component: cytoophidium (IDA); cytosol (TAS)
Domains: CTP_synthase; CTP_synthase_N; Class I glutamine amidotransferase-like; Glutamine amidotransferase; P-loop containing nucleoside triphosphate hydrolase